# C1y-C1y:O1a+*-*+X:C2x+C2y-C2x+C2y
KEGG reaction class RC01341 (atom-type changes at the reaction centre, the different atoms and the matched atoms)

Substrate-product pairs
1,3,4,6-Tetrachloro-1,4-cyclohexadiene / 2,4,5-Trichloro-2,5-cyclohexadiene-1-ol
2,4,5-Trichloro-2,5-cyclohexadiene-1-ol / 2,5-Dichloro-2,5-cyclohexadiene-1,4-diol

Reactions
1,3,4,6-Tetrachloro-1,4-cyclohexadiene + H2O <=> 2,4,5-Trichloro-2,5-cyclohexadiene-1-ol + Hydrochloric acid (R05369)
2,4,5-Trichloro-2,5-cyclohexadiene-1-ol + H2O <=> 2,5-Dichloro-2,5-cyclohexadiene-1,4-diol + Hydrochloric acid (R05370)

Pathways
Chlorocyclohexane and chlorobenzene degradation (rn00361)
Microbial metabolism in diverse environments (rn01120)

Orthologs
haloalkane dehalogenase [EC:3.8.1.5] (K01563)
